Text mining of the figure suggests these Homo sapiens genes: MTHFD1, FASN, YWHAZ, PROX2, FSCN1, DNAJA1, CBX3, GPI, ARHGDIA, SLC25A6, AHCY, DEK, PHGDH, HYOU1, PLIN3, PKM, PADI2, ANXA1, PEBP1, RPA1, SLC2A1, EIF3C

Caption: Pathway Studio Analysis of the differentially expressed proteins between control and U251 cells treated with ST1926. Proteins in blue color are up-regulated, while those in green color are down-regulated, and their relationships with (A) DNA replication, DNA repair, DNA damage, response to DNA damage, and oxidative stress; (B) cell proliferation, cell growth, cell cycle, and cell cycle arrest; and (C) cell survival, apoptosis, and cell death are indicated. The raw data with the p-values of the relationship and pathways indicated in each of the generated panels are provided as supplementary raw data.
Paper: The Antitumor Effect of the DNA Polymerase Alpha Inhibitor ST1926 in Glioblastoma: A Proteomics Approach. Chirine El-Baba, et al. Int J Mol Sci. 2023 Sep;24(18):14069. PMC10531065, F8
Pathway figure: Antitumor Effect of the DNA Polymerase Alpha Inhibitor ST1926 in Glioblastoma: A Proteomics Approach
